MNXR108414: L-rhamno-1,4-lactone lactonohydrolase

Reaction: L-rhamnono-1,4-lactone (MNXM1929) + H2O (WATER) = H(+) (MNXM1) + L-rhamnonate (MNXM2248)
Mass and charge balanced.
EC numbers: 3.1.1.65 (L-rhamnono-1,4-lactonase)

The same reaction in each source database:
- KEGG R03772 (L-rhamno-1,4-lactone lactonohydrolase): L-Rhamnono-1,4-lactone + H2O <=> L-Rhamnonate
- MetaCyc L-RHAMNONO-14-LACTONASE-RXN: H2O + L-rhamnono-1,4-lactone => L-rhamnonate + H+
- Rhea 10288: L-rhamnono-1,4-lactone + H2O = L-rhamnonate + H(+)
- ModelSEED rxn02675 (L-rhamno-1,4-lactone lactonohydrolase; L-rhamno-gamma-lactonase; L-rhamnonate dehydratase; L-rhamnono-1,4-lactonase; L-rhamnono-1,4-lactone lactonohydrolase; L-rhamnono-gamma-lactonase; R03772): H2O + L-Rhamno-1,4-lactone = H+ + L-Rhamnonate
